Possible Homo sapiens genes, matched automatically to the figure's text: MAPK3, SRC, MAP2K2, MAP2K1, MAPK1

Caption: Schematic representation of ERK pathway. PrPC on the cellular surface assembles a signaling platform with src family proteins. Upon activation, this molecular complex modulates the activity of ERK cascade. Src proteins activate MAP/ERK Kinase 1/2 (MEK1/2). The active forms of MEK1/2 complex can phosphorylize the Extracellular signal-Regulate Kinase 1/2 (ERK1/2) that either enters the nucleus and starts gene expression, or remains within the cytosol.
Paper: Aberrant ERK 1/2 complex activation and localization in scrapie-infected GT1-1 cells. Alessandro Didonna, et al. Mol Neurodegener. 2010;5:29-29. PMC2928767, Figure 1
Pathway figure: Schematic representation of ERK pathway
